Endodermal digestive organ development enabled by ercc2 Drer
Organism: Danio rerio
Type: Gene Ontology causal activity model
Gene products: ercc2

Activities in causal order:
1. activity of ercc2 [mutant phenotype: PMID 36065184]
   is causally upstream of or within step 2 (endodermal digestive tract morphogenesis) [mutant phenotype: PMID 36065184]

2. endodermal digestive tract morphogenesis
   occurs in: nucleolus [PMID 36065184]